Organism: Homo sapiens

Complexes listed under this subunit:
[this subunit] x3 [PDB; PDB:6k95, PDB:6ky0, PDB:6ky1]

Subunit: CHAC2